BCAS4 (Homo sapiens): relations recorded in Comparative Toxicogenomics Database
This database curates links between chemicals and genes. Its gene-to-gene pairs are inferred by rule, often only because both genes are linked to the same chemical, so the cited papers may not show a direct effect.

BCAS4 has its expression controlled by INS [PMID 28628672].
BCAS4 is affected by 2,3,7,8-tetrachlorodibenzodioxine [PMID 22574217]; 2-methylcholine [PMID 21179406]; 3-isobutyl-1-methyl-7H-xanthine [PMID 28628672]; Aflatoxin B2 alpha [PMID 30157460]; CGP 52608 [PMID 28238834]; Nor-9-carboxy-delta9-THC [PMID 30521419]; aflatoxin B1 [PMID 28458013, 30157460]; aristolochic acid A [PMID 33212167]; atrazine [PMID 22378314]; benzo[a]pyrene [PMID 27901495, 30157460]; benzo[e]pyrene [PMID 30157460]; bisphenol A [PMID 28628672]; bisphenol F [PMID 28628672]; butanal [PMID 26079696]; carbamazepine [PMID 25979313]; copper(II) sulfate [PMID 19549813]; cytarabine [PMID 21198554]; dexamethasone [PMID 28628672]; doxorubicin [PMID 29803840]; entinostat [PMID 27188386]; ethyl methanesulfonate [PMID 23649840]; formaldehyde [PMID 23649840]; indometacin [PMID 28628672]; mesotrione [PMID 34516295]; methapyrilene [PMID 30157460].
BCAS4 is affected by methyl methanesulfonate [PMID 23649840]; ozone [PMID 35430440]; paracetamol [PMID 29067470]; sunitinib [PMID 31533062]; testosterone [PMID 33359661]; trichostatin A [PMID 28542535]; valproic acid [PMID 23179753, 25979313, 29154799].
BCAS4 is in a complex with RORA.